MNXR164541: reaction in the MetaNetX namespace

Reaction: a [reduced DsbB protein] [side 1] + an [oxidized DsbA protein] [side 2] = an [oxidized DsbB protein] [side 1] + a [reduced DsbA protein] [side 2]
Mass and charge balanced. Transport between compartments.

The same reaction in each source database:
- MetaCyc RXN-20000: a [reduced DsbA protein] [outside] + an [oxidized DsbB protein] [CCO-MEMBRANE] => an [oxidized DsbA protein] [outside] + a [reduced DsbB protein] [CCO-MEMBRANE]
